Ortholog: hydroxyproline transport system permease protein
KEGG ortholog K23062
Symbol: lhpM

Pathways
* ABC transporters (map02010)

Functional classification
* KEGG Orthology (KO) > Brite Hierarchies > Protein families: signaling and cellular processes > Transporters
* Transporters > ABC transporters, prokaryotic type > Phosphate and amino acid transporters > Hydroxyproline transporter

Genes in model organisms
* Pseudomonas aeruginosa PAO1: PA1258

Cross-references
* COG: COG0765
* TC: 3.A.1.3.21

References
* Li G and Lu CD. Molecular characterization of LhpR in control of hydroxyproline catabolism and transport in Pseudomonas aeruginosa PAO1. Microbiology 162:1232-42 (2016) doi:10.1099/mic.0.000300
